Ephedrine B1-Adrenergic Cardiac Muscle Constriction Action Pathway (SMP0126497)

Organism: Homo sapiens
Category: Drug Action

Proteins:
Tropomyosin alpha-1 chain (TPM1, P09493); Tropomyosin beta chain (TPM2, P07951); Beta-1 adrenergic receptor (ADRB1, P08588); cAMP-dependent protein kinase type I-alpha regulatory subunit (PRKAR1A, P10644); Voltage-dependent L-type calcium channel subunit alpha-1C (CACNA1C, Q13936); Voltage-dependent calcium channel subunit alpha-2/delta-2 (CACNA2D2, Q9NY47); Voltage-dependent L-type calcium channel subunit beta-1 (CACNB1, Q02641); Ryanodine receptor 2 (RYR2, Q92736); Sodium/calcium exchanger 1 (SLC8A1, P32418); Voltage-dependent T-type calcium channel subunit alpha-1H (CACNA1H, O95180); Voltage-dependent T-type calcium channel subunit alpha-1G (CACNA1G, O43497); Sarcoplasmic/endoplasmic reticulum calcium ATPase 2 (ATP2A2, P16615); cAMP-dependent protein kinase catalytic subunit alpha (PRKACA, P17612)

Compounds and other labels in the diagram:
Adenosine diphosphate; Adenosine triphosphate; Calcium; Ephedrine; Phosphate; Sodium; Troponin; Water

Description:
Ephedrine is an alpha and beta-adrenergic agonist indicated to treat hypotension under anesthesia, allergic conditions, bronchial asthma, and nasal congestion. It is administered as an intravenous injection, and can be found under the brand names Akovaz, Bronkaid, Corphedra, Emerphed, Primatene, and Rezipres. Ephedrine increases blood pressure by stimulating heart rate and cardiac output and variably increasing peripheral resistance. It causes bronchodilation due to the activation of beta-adrenergic receptors in the lungs. Ephedrine is a direct and indirect sympathomimetic amine. As a direct effect, ephedrine activates alpha-adrenergic and beta-adrenergic receptors. Ephedrine acts as an agonist of alpha-1, beta-1 and beta-2-adrenergic receptors. The stimulation of alpha-1-adrenergic receptors causes the constriction of veins and a rise in blood pressure, the stimulation of beta-1-adrenergic receptors increases cardiac chronotropy and inotropy, and the stimulation of beta-2-adrenergic receptors causes vasodilation and bronchodilation. Through the beta-1 adrenergic receptor, the heart is stimulated by ephedrine. The ephedrine activates Beta-1 adrenergic receptor which is coupled to the G-protein signalling cascade. Activation of the receptor activates the cascade which leads to activated protein kinase through activation of adenylate cyclase. Protein kinase activates calcium channels in the membrane, causing the channels to open and allow Ca2+ into the cell. This causes a high concentration of Ca2+ to be present in the cardiomyocyte which activates activates the ryanodine receptor on the sarcoplasmic reticulum. This transports more Ca2+ into the cytosol. The high concentration of Ca2+ binds to troponin to cause cardiac muscle contractions and therefore, an increased heart rate. Some side effects of using ephedrine may include blurred vision, irregular heartbeat, headache, and tiredness.

References:
PMID 29126136, PMID 12648290, PMID 973934, PMID 10441323, PMID 10441324, PMID 2844796, PMID 1374913, PMID 11241183, PMID 14702039, PMID 15046072, PMID 8809036, PMID 11159936